MNXR162242: Phospholipase D (18:1(9Z)/14:0) (phosphatidylethanolamine)

Reaction: 1-9-octadecenoyl-2-tetradecanoyl-sn-glycerol-3-phosphate (MNXM1093553) + ethanolamine (MNXM218) = Phosphatidylethanolamine(18:1(9Z)/14:0) (MNXM1093875) + H2O (WATER)
Not balanced or not checked.
Compounds:
- 1-9-octadecenoyl-2-tetradecanoyl-sn-glycerol-3-phosphate (MNXM1093553; biggM:pa1819Z140)
- ethanolamine (MNXM218; chebi:57603), C2H8NO, charge 1, SMILES [NH3+]CCO
- Phosphatidylethanolamine(18:1(9Z)/14:0) (MNXM1093875; biggM:pe1819Z140)
- H2O (WATER; mnx:WATER), H2O, charge 0, SMILES [H]O[H]

The same reaction in each source database:
- BiGG PLDPE_OLE_MYRS_c (Phospholipase D (18:1(9Z)/14:0) (phosphatidylethanolamine)): Ethanolamine + H+ + 1-9-octadecenoyl-2-tetradecanoyl-sn-glycerol-3-phosphate = H2O H2O + Phosphatidylethanolamine(18:1(9Z)/14:0)
